Pathway figure: Proteins play an indispensable role in the life cycle of circRNAs from biogenesis to biological function and degradation
Paper: Circular RNA-protein interactions: functions, mechanisms, and identification. Anqing Huang, et al. Theranostics. 2020;10(8):3503-3517. PMC7069073, F1
Automatic matches of the figure's words to Homo sapiens gene names (unchecked): RENBP, SUGP1, DIS3, ERVW-4, SLC29A1, TET1, PLAAT4, RIGI, ROBO3

Caption: Proteins play an indispensable role in the life cycle of circRNAs from biogenesis to biological function and degradation. (A-B) CircRNAs are formed by back-splicing into three major types of circRNA. (C-H) The functions of circRNAs in interacting with proteins. Several circRNAs have also been reported to encode proteins. (I) CircRNAs may be released from cells into the intracellular environment via exosomes or microvesicles. (J) The degradation of circRNAs mediated by RNase. It is still unclear whether the degradation of circRNAs by RNase happened mainly outside or within the cells. (K) Exogenous circRNAs can activate the RIG-1 cellular immune response pathway. (L) Linear mRNAs and linear non-coding RNAs (lncRNAs) can also be generated from spliceosome-mediated canonical splicing. IRES: internal ribosome entry site. RBPs: RNA-binding proteins. RIG-1: retinoic acid-inducible gene 1 protein. TET1: Tet methylcytosine dioxygenase 1. U1SnRNP: U1 small nuclear ribonucleoprotein.
